Relations of Homo sapiens AK5 in Comparative Toxicogenomics Database, through Pathway Commons
Gene-to-gene relations here were derived automatically, often by joining two papers through a shared chemical. They need not mean that one gene acts on the other.

AK5 has its expression controlled by NOG [PMID 27188386].
AK5 is affected by 17beta-estradiol [PMID 20823114]; 2,3,7,8-tetrachlorodibenzodioxine [PMID 21570461, 22574217]; 2-palmitoylglycerol [PMID 37199045]; 5-azacytidine [PMID 20823114]; CGP 52608 [PMID 28238834]; Copper [PMID 20971185]; Dasatinib [PMID 20579391]; N(alpha)-methyl-L-tryptophan [PMID 31054353]; S-(1,2-dichlorovinyl)-L-cysteine [PMID 35811015]; aflatoxin B1 [PMID 30157460]; all-trans-retinoic acid [PMID 23724009]; benzo[a]pyrene [PMID 20064835, 27901495]; bis(2-ethylhexyl) phthalate [PMID 31163220]; bisphenol A [PMID 31601247]; bucladesine [PMID 20823114]; calcitriol [PMID 26485663]; copper(II) sulfate [PMID 19549813]; dorsomorphin [PMID 27188386]; fonofos [PMID 22847954]; fulvestrant [PMID 31601247]; genistein [PMID 22228119]; ivermectin [PMID 32959892]; lead(0) [PMID 28903495]; lipopolysaccharide [PMID 35811015]; medroxyprogesterone acetate [PMID 20823114].
AK5 is affected by methylmercury chloride [PMID 28001369]; mono(2-ethylhexyl) phthalate [PMID 36695872]; parathion [PMID 22847954]; phenylmercury acetate [PMID 26272509, 27188386]; potassium chromate [PMID 22714537]; silicon dioxide [PMID 25895662]; terbufos [PMID 22847954]; trichostatin A [PMID 24935251]; valproic acid [PMID 23179753]; zoledronic acid [PMID 24714768].
AK5 is in a complex with RORA.